Curated chemical-gene interactions, Comparative Toxicogenomics Database
Organism: Bos taurus

Interactions in context:
- the compound binds to and affects the folding of and results in increased activity of ALB protein (PMID 40759372)

Compound: sulcotrione (MeSH C079906)
